trifloxystrobin
organism not stated, Comparative Toxicogenomics Database, MeSH C467051

Trifloxystrobin affects the expression of:
- PLAUR, SERPINE1 (PMID 21788198)

Trifloxystrobin results in decreased expression of:
- CCL2 (PMID 21788198)
